Organism: Homo sapiens
Source: DisGeNet, disease

Members (4):
1. BEST1, IMPG1, IMPG2, PRPH2

Category: Juvenile-Onset Vitelliform Macular Dystrophy